1 reaction in ModelSEED biochemistry, ordered through shared intermediates.

1. rxn45620 | unnamed reaction | O2 + 2 H+ + 2 Reduced-ferredoxins + 1-Linoleoyl-L-Phosphatidate <=> 2 H2O + 2 Oxidized-ferredoxins + 1-gamma-Linolenoyl-L-Phosphatidate

The MetaCyc pathway above is γ-linolenate biosynthesis III (cyanobacteria).
Classes: γ-Linolenate Biosynthesis; Polyunsaturated Fatty Acid Biosynthesis; Unsaturated Fatty Acid Biosynthesis; Fatty Acid Biosynthesis; Fatty Acid and Lipid Biosynthesis
Contained in: superpathway of stearidonate biosynthesis (cyanobacteria)